Relations of Homo sapiens TRAM2-AS1 in Comparative Toxicogenomics Database, through Pathway Commons

TRAM2-AS1 is affected by 17beta-estradiol [PMID 31614463]; aristolochic acid A [PMID 33212167]; bisphenol A [PMID 25047013]; carbamazepine [PMID 25979313]; doxorubicin [PMID 29803840].